Aflatoxin biosynthesis: steps and enzymes across species

Class: Mycotoxin biosynthesis. Curated in 5 organisms.

Members:
- O-methylsterigmatocystin oxidoreductase (EC 1.14.14.117), 4 proteins: 8-O-methylsterigmatocystin + 2 reduced [NADPH--hemoprotein reductase] + 2 O2 = aflatoxin B1 + methanol + 2 oxidized [NADPH--hemoprotein reductase] + CO2 + H2O + 2 H(+); 8-O-methyldihydrosterigmatocystin + 2 reduced [NADPH--hemoprotein reductase] + 2 O2 = aflatoxin B2 + methanol + 2 oxidized [NADPH--hemoprotein reductase] + CO2 + H2O + 2 H(+)
- Averufin oxidase A (EC 1.-.-.-), 2 proteins
- Demethylsterigmatocystin 6-O-methyltransferase (EC 2.1.1.109), 2 proteins: 6-demethylsterigmatocystin + S-adenosyl-L-methionine = sterigmatocystin + S-adenosyl-L-homocysteine + H(+)
- Sterigmatocystin 8-O-methyltransferase (EC 2.1.1.110), 2 proteins: sterigmatocystin + S-adenosyl-L-methionine = 8-O-methylsterigmatocystin + S-adenosyl-L-homocysteine + H(+); dihydrosterigmatocystin + S-adenosyl-L-methionine = 8-O-methyldihydrosterigmatocystin + S-adenosyl-L-homocysteine + H(+)
- Fatty acid synthase alpha subunit aflA (EC 2.3.1.86, 1.1.1.100, 2.3.1.41), 1 protein: acetyl-CoA + n malonyl-CoA + 2n NADPH + 4n H(+) = a long-chain-acyl-CoA + n CoA + n CO2 + 2n NADP(+).; a fatty acyl-[ACP] + malonyl-[ACP] + H(+) = a 3-oxoacyl-[ACP] + holo-[ACP] + CO2; a (3R)-hydroxyacyl-[ACP] + NADP(+) = a 3-oxoacyl-[ACP] + NADPH + H(+)
- Fatty acid synthase beta subunit aflB (EC 2.3.1.86, 4.2.1.59, 1.3.1.9, 2.3.1.38, 2.3.1.39, 3.1.2.14), 1 protein: acetyl-CoA + n malonyl-CoA + 2n NADPH + 4n H(+) = a long-chain-acyl-CoA + n CoA + n CO2 + 2n NADP(+).; holo-[ACP] + acetyl-CoA = acetyl-[ACP] + CoA; holo-[ACP] + malonyl-CoA = malonyl-[ACP] + CoA; a (3R)-hydroxyacyl-[ACP] = a (2E)-enoyl-[ACP] + H2O; a 2,3-saturated acyl-[ACP] + NAD(+) = a (2E)-enoyl-[ACP] + NADH + H(+); (9Z)-octadecenoyl-[ACP] + H2O = (9Z)-octadecenoate + holo-[ACP] + H(+)
- Norsolorinic acid synthase (EC 2.3.1.221), 1 protein: hexanoyl-[ACP] + 7 malonyl-CoA + 6 H(+) = noranthrone + holo-[ACP] + 7 CO2 + 7 CoA + 2 H2O
- Norsolorinic acid ketoreductase (EC 1.1.1.349), 1 protein: (1'S)-averantin + NADP(+) = norsolorinic acid + NADPH + H(+)
- Norsolorinic acid reductase A (EC 1.1.1.-), 1 protein
- Norsolorinic acid reductase B (EC 1.1.1.-), 1 protein
- Averantin hydroxylase (EC 1.14.14.116), 1 protein: (1'S)-averantin + reduced [NADPH--hemoprotein reductase] + O2 = (1'S,5'R)-5'-hydroxyaverantin + oxidized [NADPH--hemoprotein reductase] + H2O; (1'S)-averantin + reduced [NADPH--hemoprotein reductase] + O2 = (1'S,5'S)-5'-hydroxyaverantin + oxidized [NADPH--hemoprotein reductase] + H2O + H(+)
- 5'-hydroxyaverantin dehydrogenase (EC 1.1.1.352), 1 protein: (1'S,5'S)-5'-hydroxyaverantin + NAD(+) = (S)-5'-oxoaverantin + NADH + H(+); (1'S,5'R)-5'-hydroxyaverantin + NAD(+) = (S)-5'-oxoaverantin + NADH + 2 H(+)
- Versiconal hemiacetal acetate esterase (EC 3.1.1.94), 1 protein: (2S,3S)-versiconal hemiacetal acetate + H2O = (2S-3S)-versiconal hemiacetal + acetate + H(+); (3S)-versiconol acetate + H2O = (S)-versiconol + acetate + H(+)
- Versicolorin B synthase (EC 4.2.1.143, 4.2.1.142), 1 protein: (2S-3S)-versiconal hemiacetal = versicolorin B + H2O; (S)-5'-oxoaverantin + H(+) = (1'S,5'S)-averufin + H2O
- Versicolorin B desaturase (EC 1.14.19.n5), 1 protein: versicolorin B + NADPH + O2 + H(+) = versicolorin A + NADP(+) + 2 H2O
- Versicolorin reductase 1 (EC 1.3.1.-), 1 protein: (4S,8R)-2,13,16,20-tetrahydroxy-7,9-dioxapentacyclo[10.8.0.0(3,10).0(4,8).0(14,19)]icosa-1(12),2,5,10,13,16,19-heptaen-18-one + NADPH + H(+) = (4S,8R,16R)-2,13,16,20-tetrahydroxy-7,9-dioxapentacyclo[10.8.0.0(3,10).0(4,8).0(14,19)]icosa-1(12),2,5,10,13,19-hexaen-18-one + NADP(+)
- Cytochrome P450 monooxygenase aflN (EC 1.14.-.-), 1 protein
- Cytochrome P450 monooxygenase aflU (EC 1.-.-.-), 1 protein
- Cytochrome P450 monooxygenase aflV (EC 1.-.-.-), 1 protein
- FAD-binding monooxygenase aflW (EC 1.14.13.-), 1 protein
- Oxidoreductase aflX (EC 1.-.-.-), 1 protein
- Oxidoreductase AflY (EC 1.-.-.-), 1 protein
- Aflatoxin biosynthesis regulatory protein, 1 protein
- Noranthrone monooxygenase (EC 1.13.12.20), 1 protein: noranthrone + O2 = norsolorinic acid + H2O
- Norsolorinic acid reductase (EC 1.1.1.-), 1 protein
